Class: enzyme

Ligands:
SGC-CK1γ-1 (inhibitor, inhibition; pIC50 6.6; human; PMID 41587072)
SGC-CK1γ-1 (inhibitor, inhibition; pIC50 6.0; human; PMID 41587072)
compound 14k [PMID: 21982499] (inhibitor, inhibition; human; PMID 21982499)

Target: casein kinase 1 gamma 3
Family: Casein kinase 1 (CK1) family
Genes: human CSNK1G3; mouse Csnk1g3; rat Csnk1g3